PDCD10 (programmed cell death 10)
Signalling relations curated in SPIKE. Organism: Homo sapiens.

- Interacts with: STK25 (IP) [PMID 16189514]; CCM2 (IP) [PMID 17657516]; PSME3 (IP) [PMID 16713569]; PTPN13 (Y2H) [PMID 17657516]; STK24 (IP) [PMID 16189514, 17353931]; MCC (Y2H) [PMID 17145710, 17353931]